Type: natural product

Targets:
- Calmodulin-dependent kinase II (inhibitor, inhibition, selective; human; PMID 1659814)
- large tumor suppressor kinase 1 [LATS1] (inhibitor, inhibition; pKd 7.2; human; PMID 29191878)
- M1 receptor [CHRM1] (allosteric modulator, positive; pKd 5.1; human; PMID 10860942)
- neurotrophic receptor tyrosine kinase 1 [NTRK1] (inhibitor, inhibition; pIC50 7.9; human; PMID 17266195)

Ligand: K-252a